Organism: Homo sapiens

Complexes listed under this subunit:
1. [this subunit] x2 [PDB; PDB:1cjy]

Subunit: PLA2G4A